CRLS1
Type: protein
Organism: Homo sapiens
Identifier: Q9UJA2
Protein name: Cardiolipin synthase (CMP-forming)

Curated causal relations that act on it:
phosphatidylglycerol(1-) (small molecule) up-regulates the activity of CRLS1 by chemical activation.
  Evidence (PMID 16678169; Mus musculus): The mitochondrial phospholipid cardiolipin is synthesized from cytidinediphosphate-diacylglycerol and phosphatidylglycerol, a process catalyzed by the enzyme cardiolipin synthase.

FBXO15 (F-box only protein 15) destabilizes CRLS1 by binding.
  Evidence (PMID 24703837; Homo sapiens, A549-CR cell): Fbxo15 Targets CLS1 Protein for Ubiquitination and Degradation to Disrupt Mitochondrial Function. S. aureus infection induces expression of a kinase, PINK1, that phosphorylates an indispensable protein CLS1, which in turn triggers CLS1 ubiquitination and degradation by the F box protein (SCFFbxo15).

PINK1 (Serine/threonine-protein kinase PINK1, mitochondrial) down-regulates the quantity of CRLS1 by phosphorylation.
  Evidence (PMID 24703837; Homo sapiens): In vitro kinase assays using recombinant proteins under various control conditions indicated that PINK1 directly phosphorylates CLS1 (XREF_FIG). Similar to Fbxo15, knockdown of PINK1 kinase using shRNA increased CLS1 levels, whereas overexpression of PINK1 plasmid decreased CLS1 levels .